ZDB-PUB-170805-4 lmo2 and sphk1 in endothelial cell migration
GO-CAM causal activity model. Organism: Danio rerio.

Steps, upstream to downstream:
1. activity of lmo2 [genetic interaction, mutant phenotype: PMID 28775072]
   is causally upstream of or within step 2 (sphk1 activity) [genetic interaction, mutant phenotype: PMID 28775072]

2. activity of sphk1 [genetic interaction, mutant phenotype: PMID 28775072]
   is causally upstream of or within step 3 (blood vessel endothelial cell migration) [genetic interaction, mutant phenotype: PMID 28775072]

3. blood vessel endothelial cell migration
   occurs in: intersegmental vessel [PMID 28775072]

Gene products: lmo2, sphk1